LSM1-7-PAT1 complex, variant LSM1B-LSM3A-LSM6A-PAT1H2
Organism: Arabidopsis thaliana
Complex Portal accession: CPX-1403
Assembly: Heterooctamer

A cytoplasmic complex essential for P-body formation and deadenylation-dependent decapping of mRNA thereby regulating mRNA decay and subsequent degradation by the 5-to-3-prime pathway. Loss of LMS1 subunits leads to a range of severe developmental abnormalities.

Properties: Based on data from mammalian and yeast orthologues the LSM1-7 ring forms first and subsequently binds Pat1 and the relevant mRNA. Arabidopsis has 2 loci for LSM1, LSM3 & LSM6 each and 3 for PAT1 resulting in a large range of variants.

Gene Ontology: P-body (GO:0000932); mRNA binding (GO:0003729); deadenylation-dependent decapping of nuclear-transcribed mRNA (GO:0000290); Lsm1-7-Pat1 complex (GO:1990726)

Components:
- LSM4 (Sm-like protein LSM4, UniProt F4K4E3), 1 copy
- LSM2 (Sm-like protein LSM2, UniProt Q1H595), 1 copy
- LSM1B (Sm-like protein LSM1B, UniProt Q8LFL8), 1 copy
- PAT1H2 (Protein PAT1 homolog 2, UniProt Q94C98), 1 copy
- LSM5 (Sm-like protein LSM5, UniProt Q9FKB0), 1 copy
- LSM3A (Sm-like protein LSM3A, UniProt Q9LMN4), 1 copy
- LSM6A (Sm-like protein LSM6A, UniProt Q9M1Z3), 1 copy
- LSM7 (Sm-like protein LSM7, UniProt Q9SI54), 1 copy

Evidence: biological system reconstruction evidence based on inference from background scientific knowledge used in manual assertion (ECO:0005547)
References: PMID 25603932, PMID 23620288, PMID 23221597